Mitochondrial pathway: Glycerol phosphate shuttle
Species: Homo sapiens
Database: MitoCarta3.0 (Rath et al. 2021, PMID:33174596)
Parent terms: is a Carbohydrate metabolism

Members (1):
- GPD2 (glycerol-3-phosphate dehydrogenase 2): (inner membrane)
